Reaction: NADP(+) + (S)-alpha-terpineol = (S)-(-)-citronellal + NADPH
Not balanced or not checked.

The same reaction in each source database:
- ModelSEED: NADP + H+ + (L)-alpha-Terpineol = NADPH + (S)-(-)-Citronellal

Names: alcohol dehydrogenase [NAD(P)+]; ALCOHOL-DEHYDROGENASE-NADP+-RXN.c.metaexp.CPD-4887_CPD-7986_NADP_NADPH; alcohol dehydrogenase [NAD(P)]; alcohol:NAD(P)+ oxidoreductase; aldehyde reductase (NADPH/NADH); retinal reductase; alcohol dehydrogenase [NAD(P)(+)]
EC numbers: 1.1.1.71 (alcohol dehydrogenase [NAD(P)(+)])
Source identifiers: ModelSEED rxn36055
MetaNetX MNXR181389
